Pathway figure: AMPK regulation of the mTOR pathway and control of cell growth and autophagy
Paper: Metformin as a potential therapeutic for neurological disease: mobilizing AMPK to repair the nervous system. Sarah Demaré, et al. Expert Rev Neurother. ;21(1):45-63. PMC9482886, F2
Automatic matches of the figure's words to Homo sapiens gene names (unchecked): RHEB, TSC2, TSC1, DEPTOR, ULK1, MLST8

Caption: AMPK and signaling via PI 3-K/Akt, for example by growth factors, act as antagonistic modulators of the mTOR pathway to control cell phenotype. AMPK activates the TSC1/TSC2 complex to drive conversion of Rheb-GTP, an activator of the mTORC1 complex, to Rheb-GDF. This conversion effectively inhibits mTORC1 complex activity (which includes mTOR and associated proteins) and thus suppresses mTOR pathway function. Akt is inhibitory to TSC1/TSC2 thus suppressing formation of Rheb-GDP and enhancing mTORC1 activation. The mTOR pathway when active drives protein synthesis (including ribosome biogenesis), nucleotide and lipid synthesis. mTOR activation is a negative regulator of autophagy and acts antagonistically to AMPK, which also acts as a direct activator of autophagy. The mobilization of these anabolic pathways augmented cell growth and proliferation under conditions of sufficient energy and metabolite supply. AMPK activation, via detection of lowered energy and metabolite supply, suppresses these activities toward a more catabolic phenotype. Abbreviations: 4E-BP1, translation initiation factor 4E-binding protein 1; Akt, protein kinase B; AT4, activating transcription factor 4; ATG13, autophagy-related protein 13; mTOR, mammalian target of rapamycin; mTORC1, mTOR complex 1; PI 3-K, phosphoinositide 3-kinase; Rheb, Ras homolog enriched in brain; S6K1, ribosomal protein S6 kinase 1; TSC1 and 2, tuberous sclerosis 1 and 2; ULK1, Unc-51-like autophagy activating kinase 1.
